MNXR206403: reaction in the MetaNetX namespace

Reaction: (9E)-tetradecenoic acid + 1-(7Z-tetradecenoyl)-sn-glycero-3-phospho-(1'-sn-glycerol)(1-) + H(+) = 1,2-di-(7Z-tetradecenoyl)-sn-glycero-3-phospho-(1'-sn-glycerol) + H2O
Mass and charge balanced.

The same reaction in each source database:
- VMH PLIPA2G141: Water + Phosphatidylglycerol (ditetradec-7-enoyl, n-C14:1) => h + tetradecenoate (n-C14:1) + 1-Acyl-sn-glycero-3-phosphoglycerol (n-C14:1)
